UDP-galactopyranose mutase (glf, b2036, UniProt P37747)

Organism: Escherichia coli K-12 MG1655
EC: 5.4.99.9
General function: Involved in nucleotide binding
Specific function: Involved in the conversion of UDP-GalP into UDP-GalF through a 2-keto intermediate

Pathways
Amino sugar and nucleotide sugar metabolism (ec00520); Galactose metabolism (ec00052); Lipopolysaccharide biosynthesis (ec00540)

Metabolites
UDP-D-Galacto-1,4-furanose; UDP-α-D-galactose; Uridine diphosphategalactose

Gene Ontology
Function: adenyl nucleotide binding; binding; catalytic activity; FAD or FADH2 binding; intramolecular transferase activity; isomerase activity; nucleoside binding; oxidoreductase activity; purine nucleoside binding; UDP-galactopyranose mutase activity
Process: metabolic process; oxidation reduction

References
PMID 9278503, PMID 16738553, PMID 9097040, PMID 8576037, PMID 7517391, PMID 7517390